(25S)-Delta7-dafachronate (cpd40316) in ModelSEED biochemistry

formula C27H41O3, charge -1; SMILES C[C@H](CCC[C@H](C)C(=O)[O-])[C@H]1CC[C@H]2C3=CC[C@H]4CC(=O)CC[C@]4(C)[C@H]3CC[C@]12C; InChIKey SQTAVUCHOVVOFD-OBRBSRNPSA-M

Synonyms: (25S)-3-keto-cholest-7-en-26-oate; (5alpha,25S)-3-oxocholest-7-en-26-oate; 3-keto-7,(5alpha)-cholestenoate; Delta(7)-DA; Delta(7)-dafachronate; dafa#1 anion; dafa#1(1-)

ChEBI 71542

Formed in:
- 3 NADPH + 3 O2 + 2 H+ + 5alpha-cholest-7-en-3-one => 4 H2O + 3 NADP + (25S)-Delta7-dafachronate (rxn50393)
- 3 O2 + 5alpha-cholest-7-en-3-one + 3 reduced [NADPH--hemoprotein reductase] <=> 4 H2O + 4 H+ + (25S)-Delta7-dafachronate + 3 oxidized [NADPH--hemoprotein reductase] (rxn56126)